Curated chemical-gene interactions, Comparative Toxicogenomics Database
Organism: Rattus norvegicus

Interactions in context:
- dorsomorphin inhibits the reaction [the compound inhibits the reaction [[Oxygen deficiency co-treated with Oxygen] results in increased expression of DNM1L protein]] (PMID 34358556)
- the compound inhibits the reaction [[Oxygen deficiency co-treated with Oxygen] results in increased expression of DNM1L protein] (PMID 34358556)
- dorsomorphin inhibits the reaction [the compound inhibits the reaction [[Oxygen deficiency co-treated with Oxygen] results in decreased expression of MFN2 protein]] (PMID 34358556)
- the compound inhibits the reaction [[Oxygen deficiency co-treated with Oxygen] results in decreased expression of MFN2 protein] (PMID 34358556)
- dorsomorphin inhibits the reaction [the compound inhibits the reaction [[Oxygen deficiency co-treated with Oxygen] results in increased expression of PINK1 protein]] (PMID 34358556)
- the compound inhibits the reaction [[Oxygen deficiency co-treated with Oxygen] results in increased expression of PINK1 protein] (PMID 34358556)
- dorsomorphin inhibits the reaction [the compound inhibits the reaction [[Oxygen deficiency co-treated with Oxygen] results in decreased expression of PPARGC1A protein]] (PMID 34358556)
- the compound inhibits the reaction [[Oxygen deficiency co-treated with Oxygen] results in decreased expression of PPARGC1A protein] (PMID 34358556)
- dorsomorphin inhibits the reaction [the compound inhibits the reaction [[Oxygen deficiency co-treated with Oxygen] results in decreased expression of PRKN protein]] (PMID 34358556)
- the compound inhibits the reaction [[Oxygen deficiency co-treated with Oxygen] results in decreased expression of PRKN protein] (PMID 34358556)

Effects on cell and tissue processes:
- the compound inhibits the reaction [[[Oxygen deficiency co-treated with Oxygen] results in increased negative regulation of protein serine/threonine kinase activity] which results in decreased AMP-activated protein kinase activity], in Myocardium (PMID 34358556)
- the compound inhibits the reaction [[Oxygen deficiency co-treated with Oxygen] results in increased ATP metabolic process], in Myocardium (PMID 34358556)
- the compound inhibits the reaction [[[Oxygen deficiency co-treated with Oxygen] results in increased ATP metabolic process] which results in decreased abundance of Adenosine Triphosphate], in Myocardium (PMID 34358556)
- the compound inhibits the reaction [[Oxygen deficiency co-treated with Oxygen] results in decreased mitochondrial electron transport, cytochrome c to oxygen], in Myocardium, Mitochondria (PMID 34358556)
- the compound inhibits the reaction [[Oxygen deficiency co-treated with Oxygen] results in decreased mitochondrial electron transport, NADH to ubiquinone], in Myocardium, Mitochondria (PMID 34358556)
- the compound inhibits the reaction [[Oxygen deficiency co-treated with Oxygen] results in decreased mitochondrial electron transport, succinate to ubiquinone], in Myocardium, Mitochondria (PMID 34358556)
- the compound inhibits the reaction [[Oxygen deficiency co-treated with Oxygen] results in decreased mitochondrial electron transport, ubiquinol to cytochrome c], in Myocardium, Mitochondria (PMID 34358556)
- the compound inhibits the reaction [[Oxygen deficiency co-treated with Oxygen] results in increased negative regulation of mitochondrial DNA replication], in Myocardium, Mitochondria (PMID 34358556)
- the compound inhibits the reaction [[Oxygen deficiency co-treated with Oxygen] results in increased negative regulation of mitochondrial membrane potential], in Myocardium, Mitochondria (PMID 34358556)
- the compound inhibits the reaction [[Oxygen deficiency co-treated with Oxygen] results in increased negative regulation of protein serine/threonine kinase activity], in Myocardium (PMID 34358556)
- the compound inhibits the reaction [[Oxygen deficiency co-treated with Oxygen] results in increased positive regulation of cytolysis], in Myocardium (PMID 34358556)
- the compound inhibits the reaction [[Oxygen deficiency co-treated with Oxygen] inhibits the reaction [Calcium results in increased positive regulation of mitochondrial membrane permeability]], in Myocardium, Mitochondria (PMID 34358556)
- the compound inhibits the reaction [[Oxygen deficiency co-treated with Oxygen] results in increased positive regulation of reactive oxygen species biosynthetic process], in Myocardium, Mitochondria (PMID 34358556)
- the compound inhibits the reaction [[Oxygen deficiency co-treated with Oxygen] results in increased positive regulation of reactive oxygen species biosynthetic process], in Myocardium, Cytosol (PMID 34358556)
- dorsomorphin inhibits the reaction [the compound inhibits the reaction [[Oxygen deficiency co-treated with Oxygen] results in decreased protein lipidation involved in autophagosome assembly]], in Myocardium (PMID 34358556)
- the compound inhibits the reaction [[Oxygen deficiency co-treated with Oxygen] results in decreased protein lipidation involved in autophagosome assembly], in Myocardium (PMID 34358556)

Compound: sappanone A (MeSH C000601074)
